# YvcP regulon

Organism: Bacillus halodurans C-125
Source: RegPrecise 3
Regulator type: Transcription factor
Regulation mode: activator
Size: 2 genes in 1 operons
Method: comparative genomics reconstruction; positions are relative to the first gene's start codon

Regulated operons:
- yvcR-yvcS. Site: TGACAAC-(2)-TGTCACC at -94 (score 6.6). Genes: yvcR (BH0753): ABC transporter ATP-binding protein YvcR; yvcS (BH0752): ABC transporter permease protein YvcS.

Biological process: Bacitracin resistance
Effector: YvcQ, sensor histidine kinase
Regulator family: OmpR
Regulator locus tag: BH0755
Regulog: YvcP - Bacillales
